Quinones
Rattus norvegicus, Comparative Toxicogenomics Database, MeSH D011809

Interactions in context:
- brequinar inhibits the reaction [DHODH protein results in increased metabolism of Quinones] (PMID 9802339)
